Putative biosynthetic pathway for taxiphyllin and triglochinin, the two cyanogenic glucosides in T
Cloning and Expression of Cytochrome P450 Enzymes Catalyzing the Conversion of Tyrosine to p-Hydroxyphenylacetaldoxime in the Biosynthesis of Cyanogenic Glucosides in Triglochin maritima. John Strikart Nielsen, et al. Plant Physiol. 2000 Apr;122(4):1311-1322. PMC58967, F1

Putative biosynthetic pathway for taxiphyllin and triglochinin, the two cyanogenic glucosides in T. maritima. In the present study, CYP79E1 and CYP79E2 were isolated and shown to catalyze the conversion of l-Tyr to (Z)-p-hydroxyphenylacetaldoxime. A CYP71E1 homolog is thought to catalyze the conversion of (Z)-p-hydroxyphenylacetaldoxime to p-hydroxymandelonitrile. p-Hydroxyphenylacetonitrile is thought to constitute the branch point between taxiphyllin and triglochinin synthesis. Dhurrin is shown for comparison.
